CXCR2
Organism: Bos taurus
Protein name: C-X-C chemokine receptor type 2

Ligands in cell-cell communication lists:
- CXCL2: listed by ConnectomeDB2025; inferred from the human pair; PMID 10188995, 1379593, 8137938, 8550564, 8702798, 8940121, 23904157, 9260277
- CXCL5: listed by ConnectomeDB2025; inferred from the human pair; PMID 8702798, 10593335, 9692902
- CXCL8 (Interleukin-8): listed by ConnectomeDB2025; PMID 10188995, 11511101, 1379593, 15282370, 8137938, 8626516, 8702798, 8940121
- MIF (Macrophage migration inhibitory factor): listed by ConnectomeDB2025; inferred from the human pair; PMID 17435771
- PPBP: listed by ConnectomeDB2025; inferred from the human pair; PMID 8137938, 8195702